NorR regulon
Polaromonas sp. JS666, RegPrecise 3

Biological process: Nitrosative stress response
Effector: Nitric oxide
Regulator family: Fis
Regulator locus tag: Bpro_3407
Regulog: NorR - Comamonadaceae
Regulator type: Transcription factor
Regulation mode: activator (repressor)
Size: 2 genes in 2 operons
Method: comparative genomics reconstruction; positions are relative to the first gene's start codon

Regulated operons:
Operon hmp
  Site: CATCGTCAAATCCACCGTA at 23 (score 4.6)
  hmp (Bpro_3408): Flavohemoprotein (Hemoglobin-like protein) (Flavohemoglobin) (Nitric oxide dioxygenase) (EC 1.14.12.17)
Operon norR
  Site: TACGGTGGATTTGACGATG at -226 (score 4.6)
  norR (Bpro_3407): anaerobic nitric oxide reductase transcription regulator, Fis family
